MNXR167206: nucleoside diphosphate phosphatase

Reaction: a ribonucleoside 5'-diphosphate + H2O = a ribonucleoside 5'-phosphate + phosphate
Not balanced or not checked.
Compounds:
- a ribonucleoside 5'-diphosphate (MNXM735700; chebi:57930), C5H8O10P2*, charge -3, SMILES [*][C@@H]1O[C@H](COP(=O)([O-])OP(=O)([O-])[O-])[C@@H](O)[C@H]1O
- H2O (WATER; mnx:WATER), H2O, charge 0, SMILES [H]O[H]
- a ribonucleoside 5'-phosphate (MNXM737908; chebi:58043), C5H8O7P*, charge -2, SMILES [*][C@@H]1O[C@H](COP(=O)([O-])[O-])[C@@H](O)[C@H]1O
- phosphate (MNXM9; chebi:43474), HO4P, charge -2, SMILES [H]OP(=O)([O-])[O-]
EC numbers: 3.6.1.6 (nucleoside diphosphate phosphatase)

The same reaction in each source database:
- Rhea 36799: a ribonucleoside 5'-diphosphate + H2O = a ribonucleoside 5'-phosphate + phosphate + H(+)
